Pathway figure: Interplay between Helicobacter pylori and the gut microbiota: An emerging driver influencing the immune system homeostasis and gastric carcinogenesis
Paper: The interplay between Helicobacter pylori and the gut microbiota: An emerging driver influencing the immune system homeostasis and gastric carcinogenesis. Farzaneh Fakharian, et al. Front Cell Infect Microbiol. 2022;12:953718. PMC9423097, F2
Text mining of the figure suggests these Homo sapiens genes: NLRP3, CD4, FOXP3

Caption: Potential mechanisms for microbiota-mediated immunomodulation in tumor cells. SCFAs, which primarily consist of acetate, butyrate, and propionate can act as an HDAC inhibitor and influencing directly on cancer cells. By interacting with particular GPCRs including GPR41, GPR43 and GPR109A, SCFAs can have an effect on the immune system, leading to upregulation of immunosuppressive IL-10 and transforming growth factor-beta (TGF-β), downregulation of pro-inflammatory cytokines in macrophages and neutrophils, and inhibition of differentiation towards T helper type 17 (Th17) cells, thereby suppressing inflammation and carcinogenesis. SCFAs activate the inflammasome and the PPAR-γ pathway, promoting mucin production and improving epithelial integrity. SCFAs were also shown to activate the NLR family pyrin domain containing 3 (NLRP3) inflammasome, modulating the production of IL-18, which protects epithelial integrity. Significantly, SCFAs, in particular butyrate, may alter CD8+ T cell antitumor responses by influencing DC signaling pathways involving IL-12, IL-27, and IFN- β, all of which have an impact on tumor combination therapy. In this figure, the role of PD-1 and CTLA-4 in the priming and effector phases of anti-tumor immune responses is shown. Anti-CTLA-4 blocking antibodies may thereby restore T cell priming in lymph nodes, whereas PD-1 signaling inhibition may allow T cells to operate as tumor effectors. Other cell types in the tumor microenvironment, such as DCs, may also express PD-1 and hence be impacted by PD-1 inhibition. Blocking PD-1 and CTLA-4 may influence T helper cell profiles directly or indirectly by changing the microbiota. HDAC, Histone deacetylase; PD-L, Programmed death-ligand; CTLA-4, cytotoxic T-lymphocyte-associated protein 4; PPAR-γ, peroxisome proliferator-activated receptor-γ; GPCRs, G-protein-coupled receptors.
